RC3H2: pathway-derived functional interactions
Reactome functional interaction network. Organism: Homo sapiens.

RC3H2 is acted on by [expression control] BRCA1.